A biosynthetic gene cluster
Organism: Micromonospora echinospora (NCBI taxon 1877)
Biosynthetic class: saccharide
Locus: AJ575934.3
Annotation: completeness unknown, quality questionable.

Genes, in cluster order
- gacI (CAF34031.1): putative integral membrane inon antiporter protein. predicted role: transport
- gacH (CAF34032.1): putative alcohol dehydrogenase. predicted role: biosynthetic; domains ADSI-DH, ADH_N, ADH_zinc_N
- gtmK (CAF34033.1): putative transmembrane efflux protein. predicted role: transport
- gacG (CAF34034.1): putative WD-repeat-containing protein. predicted role: other
- gacF (CAF34035.1): conserved hypothetical protein
- gacE (CAF34036.1): glutamate-1-semialdehyde aminotransferase-like protein. predicted role: biosynthetic, additional; domain order Aminotran_3
- gacD (CAF34037.1): putative methyltransferase. predicted role: biosynthetic, additional; domains PF04055
- gacC (CAF34038.1): glutamate-1-semialdehyde aminotransferase-like protein. predicted role: biosynthetic, additional; domain order Aminotran_3
- gtmJ (CAF34039.1): aminoglycoside-O-phosphoryl-transferase. predicted role: other; domains APH
- gacB (CAF34040.1): glutamate-1-semialdehyde aminotransferase-like protein. predicted role: biosynthetic, additional; domain order Aminotran_3
- gacA (CAF34041.1): conserved hypothetical protein
- gtmD (CAE06507.1): putative L-glutamine:scyllo-inosose aminotransferase. predicted role: biosynthetic; domain order Aminotran_1_2
- gtmI (CAE06508.1): putative methyltransferase. predicted role: other
- gtmE (CAE06509.2): putative glycosyltransferase. predicted role: biosynthetic, additional; domains Glycos_transf_1
- gtmC (CAE06510.1): putative NAD dependent dehydrogenase. predicted role: biosynthetic, additional
- gtmA (CAE06511.1): 2-deoxy-scyllo-inosose synthase. predicted role: biosynthetic; domains DOIS, DHQ_synthase
- gtmB (CAE06512.2): putative L-glutamine:2-deoxy-scyllo-inosose aminotransferase. predicted role: biosynthetic; domain order Aminotran_1_2
- gtmF (CAE06513.1): gentamicin resistance ribosomal methyl transferase. predicted role: resistance
- gtmG (CAE06514.2): GtmG protein. predicted role: biosynthetic, additional; domains Glycos_transf_1
- gtmH (CAE06515.2): putative dehydrogenase. predicted role: biosynthetic, additional; domain order PKS_KR
- gacJ (CAF34042.1): putative sugar-alcohol dehydrogenase
- gacK (CAF34043.1): putative glutamate-1-semialdehyde aminotransferase. predicted role: biosynthetic, additional; domain order Aminotran_3
- gtmL (CAF34044.1): putative ribosomal RNA-methyltransferase. predicted role: resistance
- gacL (CAF34045.1): putative tRNA-ribosyltransferase
- gacM (CAF34046.1): putative tryptophanyl-tRNA synthatase
- gacN (CAF34047.1): hypothetical protein

References: PMID 14757238

This cluster makes 2-deoxystreptamine (MIBiG BGC0000689).

Compounds
- 2-deoxystreptamine: C6H14N2O3, 162.1004 Da; SMILES C1C(C(C(C(C1N)O)O)O)N; database ids pubchem:98959